Pathway: pimeloyl-CoA biosynthesis
Organism: Corynebacterium diphtheriae (strain ATCC 700971 / NCTC 13129 / Biotype gravis)

Class: Metabolic intermediate metabolism

Sub-pathway: pimeloyl-CoA from pimelate
Step 1 of 1: 6-carboxyhexanoate--CoA ligase, gene bioW (DIP1381), UniProt Q6NGW9, EC 6.2.1.14
  heptanedioate + ATP + CoA = 6-carboxyhexanoyl-CoA + AMP + diphosphate [RHEA:14781]
  Cofactors: Mg(2+)
  Evidence for the pathway: by sequence model
